Curated chemical-gene interactions, Comparative Toxicogenomics Database
Organism: Xenopus laevis

Interactions in context:
- SLC12A6 protein results in increased transport of the compound (PMID 11443066)

Compound: Chlorides (MeSH D002712)
